Causal activity model. Organism: Danio rerio.

1. activity of vdrb [mutant phenotype: PMID 31234506]
   is causally upstream of or within embryonic cranial skeleton morphogenesis [mutant phenotype: PMID 31234506]

Gene products: vdrb

Model: craniofacial cartilage morphogenesis enabled by vdrb (D. rerio)